MNXR207150: reaction in the MetaNetX namespace

Reaction: 3 L-alanine (MNXM1105732) + 10 L-leucine (MNXM1106761) + L-histidine (MNXM1107769) + L-asparagine (MNXM1107821) + 5 L-proline (MNXM114) + 7 L-lysine (MNXM1364268) + 13 L-aspartate (MNXM1364497) + L-threonine (MNXM142) + 6 L-valine (MNXM199) + 3 glycine (MNXM29) + 3 L-glutamine (MNXM37) + 348 ATP (MNXM3) + 8 L-isoleucine (MNXM728337) + 3 L-serine (MNXM737787) + L-cysteine (MNXM738068) + 5 L-methionine (MNXM738804) + L-arginine (MNXM739527) + 9 L-glutamate (MNXM741173) + 3 L-phenylalanine (MNXM741664) + 4 L-tyrosine (MNXM76) + 348 H2O (WATER) = 87 diphosphate (MNXM11) + mitoApo-ACP (MNXM1563694) + No description (MNXM1581105) + No description (MNXM1581106) + 87 AMP (MNXM728294)
Not balanced or not checked.
Compounds:
- L-alanine (MNXM1105732; chebi:57972), C3H7NO2, charge 0, SMILES C[C@H]([NH3+])C(=O)[O-]
- L-leucine (MNXM1106761; chebi:57427), C6H13NO2, charge 0, SMILES CC(C)C[C@H]([NH3+])C(=O)[O-]
- L-histidine (MNXM1107769; chebi:57595), C6H9N3O2, charge 0, SMILES [NH3+][C@@H](CC1=CNC=N1)C(=O)[O-]
- L-asparagine (MNXM1107821; chebi:58048), C4H8N2O3, charge 0, SMILES NC(=O)C[C@H]([NH3+])C(=O)[O-]
- L-proline (MNXM114; chebi:60039), C5H9NO2, charge 0, SMILES O=C([O-])[C@@H]1CCC[NH2+]1
- L-lysine (MNXM1364268; chebi:32551), C6H15N2O2, charge 1, SMILES [NH3+]CCCC[C@H]([NH3+])C(=O)[O-]
- L-aspartate (MNXM1364497; chebi:29991), C4H6NO4, charge -1, SMILES [NH3+][C@@H](CC(=O)[O-])C(=O)[O-]
- L-threonine (MNXM142; chebi:57926), C4H9NO3, charge 0, SMILES C[C@@H](O)[C@H]([NH3+])C(=O)[O-]
- L-valine (MNXM199; chebi:57762), C5H11NO2, charge 0, SMILES CC(C)[C@H]([NH3+])C(=O)[O-]
- glycine (MNXM29; chebi:57305), C2H5NO2, charge 0, SMILES [NH3+]CC(=O)[O-]
- L-glutamine (MNXM37; chebi:58359), C5H10N2O3, charge 0, SMILES NC(=O)CC[C@H]([NH3+])C(=O)[O-]
- ATP (MNXM3; chebi:30616), C10H12N5O13P3, charge -4, SMILES NC1=NC=NC2=C1N=CN2[C@@H]1O[C@H](COP(=O)([O-])OP(=O)([O-])OP(=O)([O-])[O-])[C@@H](O)[C@H]1O
- L-isoleucine (MNXM728337; chebi:58045), C6H13NO2, charge 0, SMILES CC[C@H](C)[C@H]([NH3+])C(=O)[O-]
- L-serine (MNXM737787; chebi:33384), C3H7NO3, charge 0, SMILES [NH3+][C@@H](CO)C(=O)[O-]
- L-cysteine (MNXM738068; chebi:35235), C3H7NO2S, charge 0, SMILES [NH3+][C@@H](CS)C(=O)[O-]
- L-methionine (MNXM738804; chebi:57844), C5H11NO2S, charge 0, SMILES CSCC[C@H]([NH3+])C(=O)[O-]
- L-arginine (MNXM739527; chebi:32682), C6H15N4O2, charge 1, SMILES NC(=[NH2+])NCCC[C@H]([NH3+])C(=O)[O-]
- L-glutamate (MNXM741173; chebi:29985), C5H8NO4, charge -1, SMILES [NH3+][C@@H](CCC(=O)[O-])C(=O)[O-]
- L-phenylalanine (MNXM741664; chebi:58095), C9H11NO2, charge 0, SMILES [NH3+][C@@H](CC1=CC=CC=C1)C(=O)[O-]
- L-tyrosine (MNXM76; chebi:58315), C9H11NO3, charge 0, SMILES [NH3+][C@@H](CC1=CC=C(O)C=C1)C(=O)[O-]
- H2O (WATER; mnx:WATER), H2O, charge 0, SMILES [H]O[H]
- diphosphate (MNXM11; chebi:33019), HO7P2, charge -3, SMILES [H]OP(=O)([O-])OP(=O)([O-])[O-]
- mitoApo-ACP (MNXM1563694; vmhM:HC02222), COS*2, charge 0, SMILES [*]SC([*])=O
- No description (MNXM1581105; vmhM:26adp)
- No description (MNXM1581106; vmhM:26pi)
- AMP (MNXM728294; chebi:456215), C10H12N5O7P, charge -2, SMILES NC1=NC=NC2=C1N=CN2[C@@H]1O[C@H](COP(=O)([O-])[O-])[C@@H](O)[C@H]1O

The same reaction in each source database:
- VMH r1097: 348 Water + 9 L-glutamate + 13 L-aspartate + 348 ATP + 3 L-alanine + 3 Glycine + 7 L-lysine + L-arginine + L-asparagine + L-cysteine + 3 L-serine + 3 L-glutamine + 8 L-isoleucine + 10 L-leucine + 5 L-proline + 3 L-phenylalanine + 4 L-tyrosine + 6 L-valine + L-threonine + 5 L-methionine + L-histidine => 26adp + 26pi + 87 AMP + 87 Diphosphate + mitoApo-ACP
